Automatic matches of the figure's words to Homo sapiens gene names (unchecked): EGF, EGFR, ERBB3, ERBB4, CDK9, CDK1, AREG

Caption: In EGFR mutant NSCLC without targetable resistant mutations, activation of YAP enhances the downstream genes expression of EGFs, ERBB3, ERBB4, CTGF, and CYR61 to form an autocrine loop and reinforce MAPK signaling pathway to induce cancer progression, drugs resistance, and immune escape. YAP blockade by MEK 1/2, CDK1, CDK9, and YAP-TEAD complex inhibitors in combination with anti-PD-1/PD-L1 ICIs may be a future therapeutic strategy for the treatment of EGFR mutant NSCLC without targetable resistant mutations.
Paper: Epidermal Growth Factor Receptor (EGFR) Pathway, Yes-Associated Protein (YAP) and the Regulation of Programmed Death-Ligand 1 (PD-L1) in Non-Small Cell Lung Cancer (NSCLC). Ping-Chih Hsu, et al. Int J Mol Sci. 2019 Aug;20(15):3821. PMC6695603, F4
Pathway figure: Epidermal Growth Factor Receptor (EGFR) Pathway, Yes-Associated Protein (YAP) and the Regulation of Programmed Death-Ligand 1 (PD-L1) in Non-Small Cell Lung Cancer (NSCLC)
